Polyunsaturated fatty acid biosynthesis in Vernicia fordii (Tung oil tree) (Aleurites fordii)

Class: Lipid metabolism

Member: Delta(12)-fatty-acid desaturase FAD2, gene FAD2, UniProt Q8GZC3, EC 1.14.19.6
  (9Z)-octadecenoyl-CoA + 2 Fe(II)-[cytochrome b5] + O2 + 2 H(+) = (9Z,12Z)-octadecadienoyl-CoA + 2 Fe(III)-[cytochrome b5] + 2 H2O [RHEA:25856] PMID:12481086
  (9Z)-hexadecenoyl-CoA + 2 Fe(II)-[cytochrome b5] + O2 + 2 H(+) = (9Z,12Z)-hexadecadienoyl-CoA + 2 Fe(III)-[cytochrome b5] + 2 H2O [RHEA:45096] PMID:12481086
  Location: Endoplasmic reticulum membrane; Multi-pass membrane protein
Member: Bifunctional desaturase/conjugase FADX, UniProt Q8GZC2, EC 1.14.19.34, 1.14.19.33
  a (9Z,12Z)-octadecadienoyl-containing glycerolipid + 2 Fe(II)-[cytochrome b5] + O2 + 2 H(+) = a (9Z,11E,13E)-octadecatrienoyl-containing glycerolipid + 2 Fe(III)-[cytochrome b5] + 2 H2O [RHEA:46368] PMID:12481086
  (9Z,12Z,15Z)-octadecatrienoyl-containing glycerolipid + 2 Fe(II)-[cytochrome b5] + O2 + 2 H(+) = a (9Z,11E,13E,15Z)-octadecatetraenoyl-containing glycerolipid + 2 Fe(III)-[cytochrome b5] + 2 H2O [RHEA:46372] PMID:12481086
  a (9Z)-octadecenoyl-containing glycerolipid + 2 Fe(II)-[cytochrome b5] + O2 + 2 H(+) = a (9Z,12E)-octadecadienoyl-containing glycerolipid + 2 Fe(III)-[cytochrome b5] + 2 H2O [RHEA:38047] PMID:12481086
  a (9Z)-hexadecenoyl-containing glycerolipid + 2 Fe(II)-[cytochrome b5] + O2 + 2 H(+) = a (9Z,12E)-hexadecadienoyl-containing glycerolipid + 2 Fe(III)-[cytochrome b5] + 2 H2O [RHEA:46240] PMID:12481086
  Location: Endoplasmic reticulum membrane; Multi-pass membrane protein
